Vacuole biogenesis and ER proliferation

Organism: Plasmodium falciparum 3D7
Source: Malaria Parasite Metabolic Pathways (MPMP)

Category: Physiology > Intracellular traffic

Roles in the map and the genes that fill them:
- BCKDH (EC 2.3.1.168): PF3D7_0303700 (lipoamide acyltransferase component of branched-chain alpha-keto acid dehydrogenase complex)
- Sec1: PF3D7_1034000 (Sec1 family protein, putative, SLY1)
- Sec14: PF3D7_0626400 (CRAL/TRIO /Sec14 domain containing protein)
- Sec17/SNAP: PF3D7_0509000 (alpha-soluble nsf attachment protein, putative)
- Sec18/NSF (EC 3.6.4.6): PF3D7_0303000 (N-ethylmaleimide-sensitive fusion protein)
- Sec63: PF3D7_1318800 (translocation protein SEC63)
- Sec7: PF3D7_1442900 (sec7 domain-containing protein arfgef, putative)
- VPS11: PF3D7_0502000 (vacuolar protein sorting-associated protein 11, putative)
- VPS16: PF3D7_1239900 (vacuolar protein sorting-associated protein 16, putative)
- VPS18: PF3D7_1309700 (vacuolar protein sorting-associated protein 18, putative)
- VPS26: PF3D7_1250300 (vacuolar protein sorting-associated protein 26, putative)
- VPS29: PF3D7_1406700 (vacuolar protein sorting-associated protein 29)
- VPS33: PF3D7_0935200 (vacuolar protein sorting-associated protein 33, putative)
- VPS34 (EC 2.7.1.137): PF3D7_0311300 (phosphatidylinositol 3- and 4-kinase, putative)
- VPS35: PF3D7_1110500 (vacuolar protein sorting-associated protein 35, putative)
- VPS45 (EC 2.7.1.67): PF3D7_0311300 (phosphatidylinositol 3- and 4-kinase, putative)
